Melanin biosynthesis in Verticillium dahliae (strain VdLs.17 / ATCC MYA-4575 / FGSC 10137) (Verticillium wilt)

Class: Pigment biosynthesis

Member: Hydroxynaphthalene reductase BRN1, gene BRN1, UniProt G2WRK0, EC 1.1.1.-
  Location: Endosome
  Function: Hydroxynaphthalene reductase; part of the gene cluster that mediates the biosynthesis of dihydroxynaphthalene (DHN)-melanin, a bluish-green pigment forming a dark layer in the conidial wall that protects the conidia from UV radiations (PubMed:29485393). Within the pathway, BRN1 might be the enzyme responsible for the conversion of 1,3,8-THN into vermelone (Probable). The first step of the pathway is the production of the heptaketide naphtopyrone YWA1 by the polyketide synthase PKS1 though condensation of acetyl-CoA with malonyl-CoA. The naphtopyrone YWA1 is then converted to the pentaketide 1,3,6,8-tetrahydroxynaphthalene (1,3,6,8-THN) by the heptaketide hydrolyase AYG1 though chain-length shortening. T4HN is not stable and easily oxidizes into the stable form flaviolin. T4HN is also substrate of the non-cluster hydroxynaphthalene reductase BRN2 to yield scytalone. The scytalone dehydratase SCD1 then reduces scytalone to 1,3,8-THN. 1,3,8-THN is then substrate of the cluster hydroxynaphthalene reductase BRN1 to yield vermelone. Vermelone is further converted by the multicopper oxidases LAC1 and/or VDAG_00034 to DHN-melanin (Probable).
  Evidence for the pathway: curator inference (PMID:29485393)
Member: Multicopper oxidase LAC1, gene LAC1, UniProt G2WRK6, EC 1.-.-.-
  Cofactors: Cu cation
  Location: Secreted. Cell surface
  Function: Multicopper oxidase; part of the gene cluster that mediates the biosynthesis of dihydroxynaphthalene (DHN)-melanin, a bluish-green pigment forming a dark layer in the conidial wall that protects the conidia from UV radiations (PubMed:29485393). LAC1 probably catalyzes the last step in DHN-melanin biosynthesis which is the production of DHN-melamim from vermelone (Probable). The first step of the pathway is the production of the heptaketide naphtopyrone YWA1 by the polyketide synthase PKS1 though condensation of acetyl-CoA with malonyl-CoA. The naphtopyrone YWA1 is then converted to the pentaketide 1,3,6,8-tetrahydroxynaphthalene (1,3,6,8-THN) by the heptaketide hydrolyase AYG1 though chain-length shortening. T4HN is not stable and easily oxidizes into the stable form flaviolin. T4HN is also substrate of the non-cluster hydroxynaphthalene reductase BRN2 to yield scytalone. The scytalone dehydratase SCD1 then reduces scytalone to 1,3,8-THN. 1,3,8-THN is then substrate of the cluster hydroxynaphthalene reductase BRN1 to yield vermelone. Vermelone is further converted by the multicopper oxidases LAC1 and/or VDAG_00034 to DHN-melanin (Probable).
  Evidence for the pathway: experimental (PMID:29485393)
Member: Conidial pigment polyketide synthase PKS1, gene PKS1, UniProt G2WRK7, EC 2.3.1.-
  Function: Non-reducing polyketide synthase; part of the gene cluster that mediates the biosynthesis of dihydroxynaphthalene (DHN)-melanin, a bluish-green pigment forming a dark layer in the conidial wall that protects the conidia from UV radiations (PubMed:28755294, PubMed:29485393, PubMed:31667948, PubMed:35637443). PKS1 produces the pentaketide 1,3,6,8-tetrahydroxynaphthalene (1,3,6,8-THN or T4HN) though condensation of acetyl-CoA with malonyl-CoA (By similarity). Participates in conidia production but is not required for microsclerotia production, nor for pathogenesis on tobacco and lettuce (PubMed:28755294). The first step of the pathway is the production of the heptaketide naphtopyrone YWA1 by the polyketide synthase PKS1 though condensation of acetyl-CoA with malonyl-CoA. The naphtopyrone YWA1 is then converted to the pentaketide 1,3,6,8-tetrahydroxynaphthalene (1,3,6,8-THN) by the heptaketide hydrolyase AYG1 though chain-length shortening. T4HN is not stable and easily oxidizes into the stable form flaviolin. T4HN is also substrate of the non-cluster hydroxynaphthalene reductase BRN2 to yield scytalone. The scytalone dehydratase SCD1 then reduces scytalone to 1,3,8-THN. 1,3,8-THN is then substrate of the cluster hydroxynaphthalene reductase BRN1 to yield vermelone. Vermelone is further converted by the multicopper oxidases LAC1 and/or VDAG_00034 to DHN-melanin (Probable).
  Evidence for the pathway: experimental (PMID:28755294, PMID:29485393)
Member: Scytalone dehydratase, gene SCD1, UniProt G2WZF1, EC 4.2.1.94
  scytalone = 1,3,8-trihydroxynaphthalene + H2O [RHEA:24396] PMID:29485393
  Location: Endosome
  Function: Scytalone dehydratase that mediates the biosynthesis of dihydroxynaphthalene (DHN)-melanin, a bluish-green pigment forming a dark layer in the conidial wall that protects the conidia from UV radiations (PubMed:29485393). Within the pathway, SCD1 probably catalyzes the reduction of scytalone into 1,3,8-THN (Probable). The first step of the pathway is the production of the heptaketide naphtopyrone YWA1 by the polyketide synthase PKS1 though condensation of acetyl-CoA with malonyl-CoA. The naphtopyrone YWA1 is then converted to the pentaketide 1,3,6,8-tetrahydroxynaphthalene (1,3,6,8-THN) by the heptaketide hydrolyase AYG1 though chain-length shortening. T4HN is not stable and easily oxidizes into the stable form flaviolin. T4HN is also substrate of the non-cluster hydroxynaphthalene reductase BRN2 to yield scytalone. The scytalone dehydratase SCD1 then reduces scytalone to 1,3,8-THN. 1,3,8-THN is then substrate of the cluster hydroxynaphthalene reductase BRN1 to yield vermelone. Vermelone is further converted by the multicopper oxidases LAC1 and/or VDAG_00034 to DHN-melanin (Probable).
  Evidence for the pathway: curator inference (PMID:29485393)
Member: Multicopper oxidase VDAG_00034, gene VDAG_00034, UniProt G2WR51, EC 1.-.-.-
  Cofactors: Cu cation
  Location: Cell surface
  Function: Multicopper oxidase that might mediate the biosynthesis of dihydroxynaphthalene (DHN)-melanin, a bluish-green pigment forming a dark layer in the conidial wall that protects the conidia from UV radiations (PubMed:29485393). VDAG_00034 could be involved in the last step in DHN-melanin biosynthesis which is the production of DHN-melamim from vermelone (Probable). The first step of the pathway is the production of the heptaketide naphtopyrone YWA1 by the polyketide synthase PKS1 though condensation of acetyl-CoA with malonyl-CoA. The naphtopyrone YWA1 is then converted to the pentaketide 1,3,6,8-tetrahydroxynaphthalene (1,3,6,8-THN) by the heptaketide hydrolyase AYG1 though chain-length shortening. T4HN is not stable and easily oxidizes into the stable form flaviolin. T4HN is also substrate of the non-cluster hydroxynaphthalene reductase BRN2 to yield scytalone. The scytalone dehydratase SCD1 then reduces scytalone to 1,3,8-THN. 1,3,8-THN is then substrate of the cluster hydroxynaphthalene reductase BRN1 to yield vermelone. Vermelone is further converted by the multicopper oxidases LAC1 and/or VDAG_00034 to DHN-melanin (Probable).
  Evidence for the pathway: curator inference (PMID:29485393)
